N-Carbamoyl-L-Amino-Acids (cpd27592) in ModelSEED biochemistry

formula C3H4N2O3R, charge -1; SMILES *[C@H](NC(N)=O)C(=O)[O-]

Synonyms: an N-carbamoyl-L-amino acid

MetaCyc N-Carbamoyl-L-Amino-Acids

Consumed in:
- H2O + 2 H+ + N-Carbamoyl-L-Amino-Acids <=> CO2 + NH3 + L-2-AMINO-ACID (rxn18174, EC 3.5.1.87)
- H2O + 2 H+ + N-Carbamoyl-L-Amino-Acids <=> CO2 + NH3 + L-Amino-Acids (rxn45460, EC 3.5.1.87)